reactive oxygen species degradation

Organism: Homo sapiens
Source: HumanCyc (gene list; steps from MetaCyc)

Identifier: DETOX1-PWY-1
Synonyms: removal of superoxide radicals
Pathway class: Reactive Oxygen Species Degradation
Sub-pathways: superoxide radicals degradation
Expected taxonomic range: Bacteria; Archaea; Eukaryota
Key reactions: glutathione peroxidase

Reaction steps:
[superoxide radicals degradation]
1. 2 superoxide + 2 H+ => oxygen + hydrogen peroxide (EC 1.15.1.1; SUPEROX-DISMUT-RXN)
   enzyme: superoxide dismutase (Cu-Zn), gene not recorded
   enzyme: Extracellular superoxide dismutase [Cu-Zn], encoded by SOD3; located in proteinaceous extracellular matrix
   enzyme: Superoxide dismutase [Cu-Zn], encoded by SOD1; located in cytoplasm
   enzyme: Superoxide dismutase [Mn], mitochondrial, encoded by SOD2; located in mitochondrion
2. 2 hydrogen peroxide => 2 H2O + oxygen (EC 1.11.1.6, 1.11.1.21; CATAL-RXN)
   enzyme: catalase, encoded by CAT; evidence: experimental, PMID 10666617, 12872997. Note: Catalase is a bifunctional homotetrameric hemoprotein that: (i) detoxifies hydrogen peroxide by conversion to water and oxygen [PMID 11125071] and (ii) utilizes hydrogen peroxide to drive the oxidation of alcohols such as ethanol to their corresponding aldehydes [PMID 2372948, 6095974]. Alcohol oxidation is predominantly meditated by hepatic peroxisomal catalase while hydrogen peroxide detoxification is catalyzed by catalase expressed in other tissues such as human red blood cells [PMID 2743956]. Catalases from 16 different organisms spanning three phylogenic clades have been purified and characterized and exhibit a broad range of kinetic profiles [PMID 12054464]. cDNAs for human catalase have been isolated from the liver and expressed in E.coli using the pET15b vector. Expressed catalase activity exhibited a kinetic profile similar to that of other mammalian catalases [PMID 12872997]. The structure of human catalase has been determined at a variety of resolutions [PMID 10666617, 10656833, 11134921]. Acatalasemia is an autosomal recessive disease characterized by a lack of or major reduction of catalase activity. This molecular defect may manifest itself as Takahara's disease, a progressive oral gangrene [PMID 10460304]. A number of distinct mutations of the catalase gene result in acatalasemia [PMID 11500062].
   enzyme: 5,6-dihydroxyindole-2-carboxylic acid oxidase, encoded by TYRP1; located in membrane
3. hydrogen peroxide + Fe2+ => hydroxyl radical + OH- + Fe3+ (RXN-12540; spontaneous)
   follows step 1
4. 2 glutathione + hydrogen peroxide => 2 H2O + glutathione disulfide (EC 1.11.1.9; GLUTATHIONE-PEROXIDASE-RXN)
   enzyme: Epididymal secretory glutathione peroxidase, encoded by GPX5; located in extracellular region
   enzyme: glutathione peroxidase, encoded by GPX1; activated by Se0; evidence: experimental, PMID 8204670, 5549561. Note: Mills first described GPX activity in 1957 [PMID 13491573], and predicted it to be responsible for the protection of red blood cells against haemolysis by oxidation. The enzyme, now called GPX-1, was originally called glutathione peroxidase, and also classical GPX, cytosolic or cellular GPX. GPX-1 can metabolize hydrogen peroxide and a range of organic peroxides, including cholesterol and long-chain fatty acid peroxides. However, unless accompanied by phospholipase A2 activity to release the fatty acids, GPX-1 cannot metabolize fatty acid hydroperoxides in phospholipids [PMID 6413205]. GPX-1 can interact with a wide range of organic hydroperoxides as well as hydrogen peroxide. Despite this range of peroxide substrates, it is very specific for glutathione as reducing substrate. Glutathione peroxidases (GPxs) are a family of enzymes that scavenge peroxides generated in cells. Some isozymes have selenium-dependent glutathione peroxidase activity and contain selenocysteine encoded by a TGA codon, while others do not contain selenocysteine. There are four major selenium dependent GPx isozymes in mammalian tissues; classical GPx (GPx-1; E.C. 1.11.1.9), gastrointestinal GPx (GPx-2), plasma GPx (GPx-3), and phospholipid GPx (GPx-4; E.C. 1.11.1.12). GPx-1, 2, and 3 act as homotetramers, while GPx-4 as a monomer. In addition to the selenium-containing GPXs and the proteins which contain cysteine and have similar structures to the GPXs, there are many selenium independent GPX activities in mammalian systems. These activities are mainly associated with the glutathione-S-transferase family of enzymes, whose activity is directed mainly towards organic hydroperoxides, and not hydrogen peroxide.
   enzyme: Probable glutathione peroxidase 8, encoded by GPX8
   enzyme: glutathione peroxidase, encoded by GPX2; evidence: experimental, PMID 8428933. Note: A second form of GPX which occurs in the cytosol and is tetrameric has been called gastrointestinal or GPXG1. This protein is now called GPX-2 and has approximately 65% amino acid sequence identity and 60% nucleotide sequence identity with GPX-1 [PMID 8428933]. Both GPX-1 and GPX-2 have similar substrate specificity in that they reduce hydrogen peroxide or fatty acid hydroperoxides rapidly but not phospholipid hydroperoxides. In the rat, GPX-2 messenger RNA (mRNA) is found mainly in the gastrointestinal tract; however, in humans the mRNA can be found in liver and large intestine but not in other organs [PMID 8428933]. Glutathione peroxidases (GPxs) are a family of enzymes that scavenge peroxides generated in cells. Some isozymes have selenium-dependent glutathione peroxidase activity and contains selenocysteine encoded by a TGA codon and others do not contain selenocysteine. There are four major selenium dependent GPx isozymes in mammalian tissues; classical GPx (GPx-1; E.C. 1.11.1.9), gastrointestinal GPx (GPx-2), plasma GPx (GPx-3), and phospholipid GPx (GPx-4; E.C. 1.11.1.12). GPx-1, 2, and 3 act as homotetramers, while GPx-4 as a monomer. In addition to the selenium-containing GPXs and the proteins which contain cysteine and have similar structures to the GPXs, there are many selenium independent GPX activities in mammalian systems. These activities are mainly associated with the glutathione-S-transferases family of enzymes, whose activity is directed mainly towards organic hydroperoxides, and not hydrogen peroxide.
   enzyme: glutathione peroxidase, encoded by GPX3; cofactors: selenide, selenocysteine; inhibited by Cu2+, Zn2+, Hg2+; evidence: experimental, PMID 3619451, 3668526. Note: GPX-3 is a glycoprotein consistent with an extracellular function. It is distinct from GPX-1. The cDNA of GPX-3 has been sequenced for many species, including human, rat, mouse and bovine. These studies predict subunit molecular weights of approximately 23-25 kDa with between 40 and 50% homology with human GPX-1 [PMID 3619451]. The mRNA for GPX-3 is found predominantly in kidney, in particular the epithelial cells of the proximal tubules. A number of other cell types have been proposed to produce GPX-3 based on the presence of mRNA or immunological identification of the protein. These include heart, placenta, lung, gastrointestinal cells and thyroid. In addition, the presence of GPX-3 in milk suggests its synthesis within mammary cells. Since GPX-3 requires millimolar concentrations of glutathione for activity, there have been questions as to whether it could function as a peroxidase in plasma (glutathione concentrations of ~0.5 mM. However, thioredoxin reductase, the thioredoxin system or glutoredoxin, can also act as electron donors for human GPX-3 at concentrations which are relevant to plasma [PMID 7961915]. This increases the potential of the enzyme to act as an extracellular antioxidant. Glutathione peroxidases (GPxs) are a family of enzymes that scavenge peroxides generated in cells. Some isozymes have selenium-dependent glutathione peroxidase activity and contains selenocysteine encoded by a TGA codon and others do not contain selenocysteine. There are four major selenium dependent GPx isozymes in mammalian tissues; classical GPx (GPx-1; E.C. 1.11.1.9), gastrointestinal GPx (GPx-2), plasma GPx (GPx-3), and phospholipid GPx (GPx-4; E.C. 1.11.1.12). GPx-1, 2, and 3 act as homotetramers, while GPx-4 as a monomer. In addition to the selenium-containing GPXs and the proteins which contain cysteine and have similar structures to the GPXs, there are many selenium independent GPX activities in mammalian systems. These activities are mainly associated with the glutathione-S-transferases family of enzymes, whose activity is directed mainly towards organic hydroperoxides, and not hydrogen peroxide.
   enzyme: Glutathione peroxidase 3, encoded by GPX3; located in extracellular region
   enzyme: glutathione peroxidase, gene not recorded
   enzyme: Glutathione peroxidase 7, encoded by GPX7
   enzyme: Glutathione peroxidase 1, encoded by GPX1
   enzyme: Glutathione peroxidase 6, encoded by GPX6
   enzyme: Glutathione peroxidase 2, encoded by GPX2; located in cytoplasm
   follows step 1

Genes (12): SOD3, SOD1, SOD2, CAT, TYRP1, GPX5, GPX1, GPX8, GPX2, GPX3, GPX7, GPX6
